Organism: Homo sapiens (Human)

Member: Fructose-bisphosphate aldolase B, gene ALDOB, UniProt P05062, EC 4.1.2.13
  beta-D-fructose 1,6-bisphosphate <=> D-glyceraldehyde 3-phosphate + dihydroxyacetone phosphate [RHEA:14729] PMID:10970798, PMID:12205126, PMID:20848650
  beta-D-fructose 1-phosphate <=> D-glyceraldehyde + dihydroxyacetone phosphate [RHEA:30851] PMID:10970798, PMID:12205126, PMID:20848650
  Location: Cytoplasm, cytosol. Cytoplasm, cytoskeleton, microtubule organizing center, centrosome, centriolar satellite
  Evidence for the pathway: curator inference (PMID:10970798, PMID:12205126, PMID:20848650)
Member: Fructose-1,6-bisphosphatase 1, gene FBP1, UniProt P09467, EC 3.1.3.11
  beta-D-fructose 1,6-bisphosphate + H2O = beta-D-fructose 6-phosphate + phosphate [RHEA:11064] PMID:17350621, PMID:8387495
  Cofactors: Mg(2+)
  Regulation: Subject to complex allosteric regulation. The enzyme can assume an active R-state, or an inactive T-state. Intermediate conformations may exist. AMP acts as an allosteric inhibitor. AMP binding affects the turnover of bound substrate and not the affinity for substrate. Fructose 2,6-bisphosphate acts as a competitive inhibitor. Fructose 2,6-bisphosphate and AMP have synergistic effects.
  Function: Catalyzes the hydrolysis of fructose 1,6-bisphosphate to fructose 6-phosphate in the presence of divalent cations, acting as a rate-limiting enzyme in gluconeogenesis. Plays a role in regulating glucose sensing and insulin secretion of pancreatic beta-cells. Appears to modulate glycerol gluconeogenesis in liver. Important regulator of appetite and adiposity; increased expression of the protein in liver after nutrient excess increases circulating satiety hormones and reduces appetite-stimulating neuropeptides and thus seems to provide a feedback mechanism to limit weight gain.
Member: Fructose-1,6-bisphosphatase isozyme 2, gene FBP2, UniProt O00757, EC 3.1.3.11
  beta-D-fructose 1,6-bisphosphate + H2O = beta-D-fructose 6-phosphate + phosphate [RHEA:11064] PMID:17350621, PMID:18214967
  Cofactors: Mg(2+)
  Regulation: Subject to complex allosteric regulation. The enzyme can assume an active R-state, or an inactive T-state. Intermediate conformations may exist. AMP acts as an allosteric inhibitor (PubMed:33977262). Fructose 2,6-bisphosphate acts as a competitive inhibitor. Strongly inhibited by Ca(2+).
  Location: Cell junction. Cytoplasm. Nucleus. Cytoplasm, myofibril, sarcomere, Z line
Member: Glucose-6-phosphatase catalytic subunit 1, gene G6PC1, UniProt P35575, EC 3.1.3.9
  D-glucose 6-phosphate + H2O = D-glucose + phosphate [RHEA:16689] PMID:10960498, PMID:12093795, PMID:15542400, PMID:9332655, PMID:9497333
  Location: Endoplasmic reticulum membrane; Multi-pass membrane protein
  Function: Hydrolyzes glucose-6-phosphate to glucose in the endoplasmic reticulum. Forms with the glucose-6-phosphate transporter (SLC37A4/G6PT) the complex responsible for glucose production in the terminal step of glycogenolysis and gluconeogenesis. Hence, it is the key enzyme in homeostatic regulation of blood glucose levels.
  Evidence for the pathway: curator inference (PMID:12093795)
Member: Glucose-6-phosphatase 2, gene G6PC2, UniProt Q9NQR9, EC 3.1.3.9
  D-glucose 6-phosphate + H2O = D-glucose + phosphate [RHEA:16689] PMID:14722102
  Location: Endoplasmic reticulum membrane; Multi-pass membrane protein
Member: Glucose-6-phosphatase 3, gene G6PC3, UniProt Q9BUM1, EC 3.1.3.9
  D-glucose 6-phosphate + H2O = D-glucose + phosphate [RHEA:16689] PMID:12965222
  Regulation: Inhibited by vanadate.
  Location: Endoplasmic reticulum membrane; Multi-pass membrane protein
Member: Pyruvate carboxylase, mitochondrial, gene PC, UniProt P11498, EC 6.4.1.1
  hydrogencarbonate + pyruvate + ATP => oxaloacetate + ADP + phosphate + H(+) [RHEA:20844] PMID:9585002
  Cofactors: biotin, Mn(2+)
  Location: Mitochondrion matrix
  Function: Pyruvate carboxylase catalyzes a 2-step reaction, involving the ATP-dependent carboxylation of the covalently attached biotin in the first step and the transfer of the carboxyl group to pyruvate in the second. Catalyzes in a tissue specific manner, the initial reactions of glucose (liver, kidney) and lipid (adipose tissue, liver, brain) synthesis from pyruvate.
  Evidence for the pathway: curator inference (PMID:9585002)
Member: Phosphoenolpyruvate carboxykinase, cytosolic [GTP], gene PCK1, UniProt P35558, EC 4.1.1.32, 2.7.11.-
  oxaloacetate + GTP <=> phosphoenolpyruvate + GDP + CO2 [RHEA:10388] PMID:24863970, PMID:26971250, PMID:28216384, PMID:30193097, PMID:32322062
  L-seryl-[protein] + GTP => O-phospho-L-seryl-[protein] + GDP + H(+) [RHEA:64020] PMID:32322062
  Cofactors: Mn(2+)
  Regulation: Phosphoenolpyruvate carboxykinase activity is regulated by acetylation and glucose levels (PubMed:20167786, PubMed:30193097). The anaplerotic conversion of phosphoenolpyruvate to oxaloacetate is improved by PCK1 acetylation on Lys-91 (K91ac), Lys-473 (K473ac) and Lys-521 (K521ac) (By similarity). High glucose concentrations favor PCK1 anaplerotic activity by triggering acetylation on Lys-91 (K91ac). At low glucose levels, SIRT1-mediated deacetylation of Lys-91 promotes the cataplerotic conversion of oxaloacetate to phosphoenolpyruvate (PubMed:30193097). Phosphorylation at Ser-90 reduces the binding affinity to oxaloacetate and converts the enzyme into an atypical protein kinase using GTP as donor (PubMed:32322062).
  Location: Cytoplasm, cytosol. Endoplasmic reticulum
  Evidence for the pathway: experimental (PMID:24863970, PMID:26971250, PMID:28216384, PMID:30193097)
Member: Phosphoenolpyruvate carboxykinase [GTP], mitochondrial, gene PCK2, UniProt Q16822, EC 4.1.1.32, 2.7.11.-
  oxaloacetate + GTP => phosphoenolpyruvate + GDP + CO2 [RHEA:10388] PMID:28955899
  L-threonyl-[protein] + ATP => O-phospho-L-threonyl-[protein] + ADP + H(+) [RHEA:46608] PMID:38720107
  Cofactors: Mn(2+)
  Location: Mitochondrion
  Function: Mitochondrial phosphoenolpyruvate carboxykinase that catalyzes the conversion of oxaloacetate (OAA) to phosphoenolpyruvate (PEP), the rate-limiting step in the metabolic pathway that produces glucose from lactate and other precursors derived from the citric acid cycle (PubMed:28955899). Can play an active role in glyceroneogenesis and gluconeogenesis (PubMed:28955899). In lipogenic cells such as adipocytes, it generates PEP via the mitochondrial pyruvate-to-PEP bypass, driving the PEP flux required for cytosolic glycerol 3-phosphate and triglyceride synthesis (By similarity). Also acts as a serine/threonine-protein kinase: phosphorylates and activates ACSL4, thereby promoting ferroptosis (PubMed:38720107).
  Evidence for the pathway: curator inference (PMID:28955899)
Member: L-serine dehydratase/L-threonine deaminase, gene SDS, UniProt P20132, EC 4.3.1.17, 4.3.1.19
  L-serine = pyruvate + NH4(+) [RHEA:19169] PMID:15618015, PMID:15689518, PMID:16580895, PMID:18342636
  L-threonine = 2-oxobutanoate + NH4(+) [RHEA:22108] PMID:16580895, PMID:18342636
  Cofactors: pyridoxal 5'-phosphate
  Location: Cytoplasm
  Function: Catalyzes the pyridoxal-phosphate-dependent dehydrative deamination of L-threonine and L-serine to ammonia and alpha-ketobutyrate and pyruvate, respectively.
Member: Triosephosphate isomerase, gene TPI1, UniProt P60174, EC 5.3.1.1, 4.2.3.3
  D-glyceraldehyde 3-phosphate <=> dihydroxyacetone phosphate [RHEA:18585] PMID:18562316
  dihydroxyacetone phosphate = methylglyoxal + phosphate [RHEA:17937]
  Location: Cytoplasm
  Evidence for the pathway: by sequence model

Pathway: gluconeogenesis (carbohydrate biosynthesis) in Homo sapiens (Human).
